SynGO synapse annotation of Caly
Organism: Mus musculus
Type: Gene Ontology causal activity model
Rationale: Fig.1: "AMPA and NMDA induced AMPA receptor internalization is impaired in Calcyon knockout hippocampal neurons" Fig.2: "Knockout of calcyon inhibits NMDA-induced AMPA receptor internalization" Fig.4: "Chemical LTD in primary hippocampal cultures is calcyon dependent" Fig.5: "LTD in acute hippocampal slices is calcyon dependent". Experimental description: - "Calcyon knockout (Cal-/-) and wild type (WT or Cal+/+) littermates... "
Gene products: Caly

Annotated activities:
1. activity of Caly [cell fractionation, cell-based assay, confocal microscopy, knockout, patch-clamp recording, qualitative western immunoblotting: PMID 19120439]
   part of: postsynaptic neurotransmitter receptor internalization (occurs in glutamatergic synapse (part of hippocampal formation)) [PMID 19120439]